Pathway: L-arginine degradation via ADI pathway
Organism: Borrelia garinii subsp. bavariensis (strain ATCC BAA-2496 / DSM 23469 / PBi) (Borreliella bavariensis)

Class: Amino-acid degradation

Sub-pathway: carbamoyl phosphate from L-arginine
Step 1 of 2: Arginine deiminase, gene arcA (BG0868), UniProt Q65ZT1, EC 3.5.3.6
  L-arginine + H2O = L-citrulline + NH4(+) [RHEA:19597]
  Location: Cytoplasm
  Evidence for the pathway: by sequence model
Step 2 of 2: Ornithine carbamoyltransferase, catabolic, gene arcB (BG0869), UniProt Q65ZT0, EC 2.1.3.3
  carbamoyl phosphate + L-ornithine = L-citrulline + phosphate + H(+) [RHEA:19513]
  Location: Cytoplasm
  Function: Reversibly catalyzes the transfer of the carbamoyl group from carbamoyl phosphate (CP) to the N(epsilon) atom of ornithine (ORN) to produce L-citrulline.
  Evidence for the pathway: by sequence model
